Prl2c5 (MGI:MGI:1858413)
GO-CAM causal activity model. Organism: Mus musculus.

Other statements:
- Prl2c5 (located in extracellular region) [direct assay: PMID 10803597]